MNXR184558: cysteine-S-conjugate beta-lyase

Reaction: 3-sulfanyl-1-hexanol + pyruvate + NH4(+) = S-3-(hexan-1-ol)-L-cysteine + H2O
Mass and charge balanced.
Compounds:
- 3-sulfanyl-1-hexanol (MNXM117492; chebi:77690), C6H14OS, charge 0, SMILES CCCC(S)CCO
- pyruvate (MNXM23; chebi:15361), C3H3O3, charge -1, SMILES CC(=O)C(=O)[O-]
- NH4(+) (MNXM729302; chebi:28938), H4N, charge 1, SMILES [H][N+]([H])([H])[H]
- S-3-(hexan-1-ol)-L-cysteine (MNXM818946; chebi:156140), C9H19NO3S, charge 0, SMILES CCCC(CCO)SC[C@H]([NH3+])C(=O)[O-]
- H2O (WATER; mnx:WATER), H2O, charge 0, SMILES [H]O[H]
EC numbers: 4.4.1.13 (cysteine-S-conjugate beta-lyase)

The same reaction in each source database:
- MetaCyc RXN-19550: S-(1-hydroxyhexan-3-yl)-L-cysteine + H2O => 3-sulfanylhexan-1-ol + pyruvate + ammonium
- Rhea 64744: S-3-(hexan-1-ol)-L-cysteine + H2O = 3-sulfanyl-1-hexanol + pyruvate + NH4(+)
- ModelSEED rxn42346: H2O + 3-sulfanylhexan-1-ol-[Cys] conjugate = NH3 + Pyruvate + 3-sulfanylhexan-1-ol
